# hsa-miR-4446-5p

Organism: Homo sapiens
Source: miRTarBase
Content: experimentally tested microRNA to target interactions; genes are those of the organism named

Weak evidence from HITS-CLIP, PMID 19536157 (23):
- BAG2 (BAG cochaperone 2)
- BTLA (B and T lymphocyte associated)
- CACNA2D1 (calcium voltage-gated channel auxiliary subunit alpha2delta 1)
- CCNO (cyclin O)
- DMWD (DM1 locus, WD repeat containing)
- FAM13A (family with sequence similarity 13 member A)
- GLUL (glutamate-ammonia ligase)
- GPR26 (G protein-coupled receptor 26)
- IL20RB (interleukin 20 receptor subunit beta)
- KLHL5 (kelch like family member 5)
- LMBRD2 (LMBR1 domain containing 2)
- MRE11 (MRE11 double strand break repair nuclease)
- MTRNR2L1 (MT-RNR2 like 1 (pseudogene))
- PARD6G (par-6 family cell polarity regulator gamma)
- RNF150 (ring finger protein 150)
- RWDD2A (RWD domain containing 2A)
- SETD1A (SET domain containing 1A, histone lysine methyltransferase)
- SKA2 (spindle and kinetochore associated complex subunit 2)
- SLC5A12 (solute carrier family 5 member 12)
- ZBTB43 (zinc finger and BTB domain containing 43)
- ZBTB8B (zinc finger and BTB domain containing 8B)
- ZNF177 (zinc finger protein 177)
- ZNF462 (zinc finger protein 462)

Weak evidence from HITS-CLIP, PMID 23313552 (3):
ETV3, RUNX1, SLC30A6

Weak evidence from HITS-CLIP, PMID 23824327 (146):
TBX2, RABL3, ARAP2, FAM174B, CACNA1G, RAB14, ADCYAP1R1, ERBB3, SLC38A1, PAPOLG, DNAJC30, TRIM10, RORB, VN1R1, CELF2, ORMDL2, MACO1, ALDH6A1, GJB7, KCTD11, HCFC2, CCDC93, PPP1R3G, FSTL4, EFCAB14,
TMEM161B, SLC7A2, NEGR1, PHF19, TMEM236, BCL7A, FBLIM1, SEMA4G, TFDP3, LIPG, PAN2, C15orf61, RPP40, AZI2, ST3GAL1, TGFB2, TOM1L2, SLC41A1, AMOTL2, SIX1, AMMECR1L, KLB, DNAJB5, JCAD, PRICKLE4,
SYT6, SCUBE3, MTA3, BBS5, NGDN, HCAR2, GCC1, MARCHF1, TMOD3, RCAN1, SIX3, ATP5F1E, VASP, SFT2D2, DCAF5, C2orf15, ABL2, PIGP, CHRM3, SLC11A1, TNFSF15, GOSR1, SCIMP, SURF6, LARP1,
CHCT1, VPS37A, EXOC8, NFIA, NPAS3, SLFN12, GPR180, PTPRE, GLIPR1L2, RGS5, RBM23, NOX5, SLC16A5, SRCAP, BTBD3, PPP1R3D, ZDHHC5, LINC00598, TTC38, TET3, VDR, RPS6KA5, TGIF2, PHLPP1, SMIM18,
TPD52L3, SAMD1, SMOC1, ERGIC2, DPF3, GSTO2, MACC1, CELSR3, QPRT, TSKU, CHRM2, ENPP5, SERPINC1, MCTP1, SLC2A9, GTF3C3, ITPKC, RGS6, POLR3D, ACTN2, TRIP10, LMAN1, KCNMB4, VANGL2, SPNS1,
CEP70, EPHA4, DUSP10, PRR15L, ACSBG1, TOR1AIP1, HNRNPA2B1, LMLN, WHAMM, NOVA2, ZCCHC24, UCHL5, ASB16, FGD1, ARHGAP6, UGT2B28, SPOP, EID2, EXOC5, FAM227A, DNTTIP2

Weak evidence from HITS-CLIP, PMID 24906430 (2):
- TNS1 (tensin 1)
- IL1RAPL1 (interleukin 1 receptor accessory protein like 1)

Weak evidence from HITS-CLIP, PMID 27418678 (3):
RAB3IP KCNK6 TBC1D16

Weak evidence from HITS-CLIP, PMID 28735896 (1):
- CHD5 (chromodomain helicase DNA binding protein 5)

Weak evidence from PAR-CLIP, PMID 20371350 (12):
EIF2S3 FOXC1 HUWE1 IGFBP5 IRF2BP2 KIF21A LCLAT1 NARS1 RBPJ RRS1 SEPHS1 SRSF2

Weak evidence from PAR-CLIP, PMID 21572407 (8):
- ZNF704 (zinc finger protein 704)
- PCTP (phosphatidylcholine transfer protein)
- PLPP3 (phospholipid phosphatase 3)
- RAB10 (RAB10, member RAS oncogene family)
- SLC67A2 (solute carrier family 67 member 2)
- ATXN1 (ataxin 1)
- TRUB1 (TruB pseudouridine synthase family member 1)
- MED4 (mediator complex subunit 4)

Weak evidence from PAR-CLIP, PMID 22012620 (14):
- C3orf52 (chromosome 3 open reading frame 52)
- CCDC80 (coiled-coil domain containing 80)
- DDI2 (DDI proteasomal shuttling factor 2)
- DMD (dystrophin)
- DNAJC10 (DnaJ heat shock protein family (Hsp40) member C10)
- EFNB2 (ephrin B2)
- GALNT8 (polypeptide N-acetylgalactosaminyltransferase 8)
- HDHD2 (haloacid dehalogenase like hydrolase domain containing 2)
- SLAIN2 (SLAIN family member 2)
- SRSF10 (serine and arginine rich splicing factor 10)
- TWF1 (twinfilin actin binding protein 1)
- TXNIP (thioredoxin interacting protein)
- WAPL (WAPL cohesin release factor)
- ZYG11B (zyg-11 family member B, cell cycle regulator)

Weak evidence from PAR-CLIP, PMID 22291592 (2):
GABRB1, TMEFF2

Weak evidence from PAR-CLIP, PMID 23446348 (6):
EEF2, KMT2D, TPPP, UBE2K, ZNF394, ZNF431

Weak evidence from PAR-CLIP, PMID 23592263 (6):
- FOXB1 (forkhead box B1)
- MKNK2 (MAPK interacting serine/threonine kinase 2)
- REL (REL proto-oncogene, NF-kB subunit)
- RHOB (ras homolog family member B)
- SOD2 (superoxide dismutase 2)
- TBC1D5 (TBC1 domain family member 5)

Weak evidence from PAR-CLIP, PMID 24398324 (1):
SCARB2

Weak evidence from PAR-CLIP, PMID 26701625 (2):
WDR45B, C1RL

Weak evidence from PAR-CLIP, PMID 27292025 (2):
NR3C1 TOR2A
